Azelastine H1 Antihistamine Smooth Muscle Relaxation Action Pathway (SMP0174944, PW176630)

Organism: Homo sapiens
Category: Metabolite Pathway / Drug Action

Summary
Azelastine is a histamine H1-receptor antagonist used intranasally to treat allergic and vasomotor rhinitis and in an ophthalmic solution to treat allergic conjunctivitis. H1-antihistamines interfere with the agonist action of histamine at the H1 receptor and are administered to attenuate inflammatory process in order to treat conditions such as allergic rhinitis, allergic conjunctivitis, and urticaria. H1-antihistamines act on H1 receptors in T-cells to inhibit the immune response, in blood vessels to constrict dilated blood vessels, and in smooth muscles of lungs and intestines to relax those muscles. H1-antihistamines interfere with the agonist action of histamine at the H1 receptor and are administered to attenuate inflammatory process in order to treat conditions such as allergic rhinitis, allergic conjunctivitis, and urticaria. H1-antihistamines act on H1 receptors in T-cells to inhibit the immune response, in blood vessels to constrict dilated blood vessels, and in smooth muscles of lungs and intestines to relax those muscles. Allergies causes blood vessel dilation which causes swelling (edema) and fluid leakage. Azelastine also inhibits the H1 histamine receptor on bronchiole smooth muscle myocytes. This normally activates the Gq signalling cascade which activates phospholipase C which catalyzes the production of Inositol 1,4,5-trisphosphate (IP3) and Diacylglycerol (DAG). Because of the inhibition, IP3 doesn't activate the release of calcium from the sarcoplasmic reticulum, and DAG doesn't activate the release of calcium into the cytosol of the endothelial cell. This causes a low concentration of calcium in the cytosol, and it, therefore, cannot bind to calmodulin.Calcium bound calmodulin is required for the activation of myosin light chain kinase. This prevents the phosphorylation of myosin light chain 3, causing an accumulation of myosin light chain 3. This causes muscle relaxation, opening up the bronchioles in the lungs, making breathing easier.

Proteins
Protein kinase C alpha type (PRKCA, P17252); Myosin light chain kinase, smooth muscle (MYLK, Q15746); Histamine H1 receptor (HRH1, P35367); Voltage-dependent P/Q-type calcium channel subunit alpha-1A (CACNA1A, O00555); Voltage-dependent L-type calcium channel subunit beta-1 (CACNB1, Q02641); Voltage-dependent calcium channel subunit alpha-2/delta-2 (CACNA2D2, Q9NY47); Inositol 1,4,5-trisphosphate receptor type 1 (ITPR1, Q14643); Myosin light chain 3 (MYL3, P08590); Calmodulin-1 (CALM1, P0DP23); Phospholipase; Calmodulin; Kinase

Genes in the diagram
GNAQ, PLCB1, PPP1CB

Compounds and other labels in the diagram
Azelastine; Calcium; diacylglycerol; Histamine; Inhibition; Inositol 1,4,5-trisphosphate; Magnesium; Manganese; Phosphatidylinositol 4,5-bisphosphate; Protein

References
PMID 29126136, PMID 17139284, PMID 17016423, PMID 6387510, PMID 6385987, PMID 7925473, PMID 12508121, PMID 3417683, PMID 3357795, PMID 2789520, PMID 11118617, PMID 10760467, PMID 9628581, PMID 10198165